Organism: Pseudomonas mendocina ymp
Source: RegPrecise 3
Regulator type: Transcription factor
Size: 1 genes in 1 operons
Method: comparative genomics reconstruction; positions are relative to the first gene's start codon

Regulated operons:
Operon yjiS
  Site: TACAGAT-(17)-TTCAGAT-(13)-ATCTGTA-(23)-ATCTGTC at -139 (score 16)
  yjiS (Pmen_0241): putative cytoplasmic protein of unknown function DUF1127

Regulon: YjiR regulon
Regulator family: GntR/MocR
Regulator locus tag: Pmen_0240
Regulog: YjiR - Pseudomonadaceae
